# PLEKHG7
Organism: Homo sapiens
Identifier: Q6ZR37
Protein name: Pleckstrin homology domain-containing family G member 7

Regulation collected from pathway and interaction resources:
1. AR (Androgen receptor) regulates transcription of PLEKHG7 [HTRIdb; PMID 20610535]

Intercellular roles and location: intracellular